SEPTIN14P20 (Homo sapiens): relations recorded in Comparative Toxicogenomics Database

SEPTIN14P20 is affected by Lactic Acid [PMID 30851411]; cisplatin [PMID 27392435]; fipronil [PMID 28991164]; methylisothiazolinone [PMID 31629900].